MNXR190210: DNA (cytosine-5-)-methyltransferase, nucleus

Reaction: S-adenosyl-L-homocysteine (MNXM1102167) + DNA 5-methylcytosine (MNXM729220) = S-adenosyl-L-methionine (MNXM1363767) + DNA (MNXM634)
Not balanced or not checked.
EC numbers: 2.1.1.37 (DNA (cytosine-5-)-methyltransferase)

The same reaction in each source database:
- BiGG DNAMTn (DNA (cytosine-5-)-methyltransferase, nucleus): H+ + S-Adenosyl-L-homocysteine + DNA 5-methylcytosine = S-Adenosyl-L-methionine + DNA
- BiGG DNAMTn2r (DNA (cytosine-5-)-methyltransferase): S-Adenosyl-L-homocysteine + H+ + DNA 5-methylcytosine = S-Adenosyl-L-methionine + DNA
- ModelSEED rxn05821 (S-Adenosyl-L-methionine:DNA (cytosine-5-)-methyltransferase; R00380): S-Adenosyl-L-methionine + DNA = S-Adenosyl-homocysteine + DNA 5-methylcytosine
